# clathrin-coated vesicle membrane
Organism: Homo sapiens
Source: Ramilowski location, location

Members (12):
1. AP1B1, AP1G1, AP1M1, AP1M2, AP3B1, AP3B2, DAB2, DBNL, DENND1A, HIP1, HIP1R, MYO6